Phosphatidylglycerol biosynthesis in Rickettsia felis (strain ATCC VR-1525 / URRWXCal2) (Rickettsia azadi)

Class: Phospholipid metabolism

Sub-pathway: phosphatidylglycerol from CDP-diacylglycerol
Step 1 of 2: CDP-diacylglycerol--glycerol-3-phosphate 3-phosphatidyltransferase, gene pgsA (RF_0130), UniProt Q4UN77, EC 2.7.8.5
  a CDP-1,2-diacyl-sn-glycerol + sn-glycerol 3-phosphate = a 1,2-diacyl-sn-glycero-3-phospho-(1'-sn-glycero-3'-phosphate) + CMP + H(+) [RHEA:12593]
  Location: Cell membrane; Multi-pass membrane protein
  Function: This protein catalyzes the committed step to the synthesis of the acidic phospholipids.
